C-1027 beta-amino acid moiety biosynthesis, tyrosine => 3-chloro-4,5-dihydroxy-beta-phenylalanyl-PCP
KEGG module M00827
Class: Pathway modules > Biosynthesis of terpenoids and polyketides > Enediyne biosynthesis

Reaction steps:
1. L-Tyrosine => (S)-beta-Tyrosine. L-Tyrosine <=> (S)-beta-Tyrosine (R11366, EC 5.4.3.6); catalysed by MIO-dependent L-tyrosine 2,3-aminomutase (sgcC4, mdpC4, K21181).
2. (S)-beta-Tyrosine => (S)-beta-Tyrosyl-[pcp]. ATP + (S)-beta-Tyrosine + Peptidyl-carrier protein <=> AMP + Diphosphate + (S)-beta-Tyrosyl-[pcp] (R11367, EC 6.2.1.-); catalysed by (S)-beta-tyrosine adenylation enzyme (sgcC1, mdpC1, K21182).
3. (S)-beta-Tyrosyl-[pcp] => (S)-3-Chloro-beta-tyrosyl-[pcp]. (S)-beta-Tyrosyl-[pcp] + FADH2 + Cl- + Oxygen + H+ <=> (S)-3-Chloro-beta-tyrosyl-[pcp] + FAD + 2 H2O (R11368, EC 1.14.19.-); catalysed by FAD-dependent halogenase (cepH, sgcC3, K16431), flavin reductase (sgcE6, mdpE6, K21185).
4. (S)-3-Chloro-beta-tyrosyl-[pcp] => (S)-3-Chloro-4,5-dihydroxy-beta-phenylalanyl-[pcp]. (S)-3-Chloro-beta-tyrosyl-[pcp] + FADH2 + Oxygen <=> (S)-3-Chloro-4,5-dihydroxy-beta-phenylalanyl-[pcp] + FAD + H2O (R10731, EC 1.14.14.15); catalysed by two-component FAD-dependent monooxygenase (sgcC, mdpC, K21184).

Required orthologs, block by block:
1. peptidyl carrier protein (sgcC2, mdpC2, K21183)
2. MIO-dependent L-tyrosine 2,3-aminomutase (sgcC4, mdpC4, K21181)
3. (S)-beta-tyrosine adenylation enzyme (sgcC1, mdpC1, K21182)
4. FAD-dependent halogenase (cepH, sgcC3, K16431)
5. two-component FAD-dependent monooxygenase (sgcC, mdpC, K21184)
6. flavin reductase (sgcE6, mdpE6, K21185)

Logical definition:
K21183 K21181 K21182 K16431 K21184 K21185

Organisms with the complete set:
- 5 genomes: Bacteria 5
- Including Streptomyces globisporus, Amycolatopsis japonica, Amycolatopsis sp. TNS106, Actinoalloteichus caeruleus, Salinispora arenicola

Pathways:
- Biosynthesis of enediyne antibiotics (map01059)
- Metabolic pathways (map01100)
- Biosynthesis of secondary metabolites (map01110)
